Proposed mechanism for ion flux-dependent regulation of the NLRP3 inflammasome
K+ regulates Ca2+ to drive inflammasome signaling: dynamic visualization of ion flux in live cells. J R Yaron, et al. Cell Death Dis. 2015 Oct;6(10):e1954. PMC5399176, F8

Proposed mechanism for ion flux-dependent regulation of the NLRP3 inflammasome. Activation of the P2X7 receptor pathway with extracellular ATP results in the exchange of potassium and calcium across the plasma membrane, dominantly regulated by efflux of potassium from the cytosol to the extracellular space. Influx of calcium causes a mitochondrial calcium overload resulting in mitochondrial destabilization and mROS generation, which activates the NLRP3 inflammasome through an unknown mechanism, but possibly by involvement of TXNIP or Syk., , , , P2X7 receptor activation also results in a mitochondrial potassium efflux that may be involved in mitochondrial destabilization and mROS generation. Inhibition of potassium efflux prevents calcium influx and downstream mROS generation. Likewise, chelation of intracellular calcium prevents mROS generation

Candidate Homo sapiens genes, from OCR of the figure and alias matching: IL1B, NLRP3, MROS
